Curated chemical-gene interactions, Comparative Toxicogenomics Database
Organism: Rattus norvegicus

The compound results in decreased expression of mRNA:
- Gclc, Gsr (PMID 16806111)

The compound results in increased expression of protein:
- Bax (PMID 16806111)

The compound results in decreased expression of protein:
- Bcl2 (PMID 16806111)

The compound results in decreased activity of protein:
- Gsr (PMID 16806111)

Interactions in context:
- gypenoside inhibits the reaction [the compound results in increased expression of BAX protein] (PMID 16806111)
- gypenoside inhibits the reaction [the compound results in decreased expression of BCL2 protein] (PMID 16806111)
- gypenoside inhibits the reaction [the compound results in decreased expression of GCLC mRNA] (PMID 16806111)
- gypenoside inhibits the reaction [the compound results in decreased activity of GSR protein] (PMID 16806111)
- gypenoside inhibits the reaction [the compound results in decreased expression of GSR mRNA] (PMID 16806111)

Compound: dimethyl-N-acetylmuramyl-alanylglutamate (MeSH C018522)
